Pathway: glycogen biosynthesis
Organism: Trichormus variabilis (strain ATCC 29413 / PCC 7937) (Anabaena variabilis)

Class: Glycan biosynthesis

Member: Glycogen synthase 1, gene glgA1 (Ava_2631), UniProt Q3M9U1, EC 2.4.1.21
  [(1->4)-alpha-D-glucosyl](n) + ADP-alpha-D-glucose = [(1->4)-alpha-D-glucosyl](n+1) + ADP + H(+) [RHEA:18189]
  Function: Synthesizes alpha-1,4-glucan chains using ADP-glucose.
  Evidence for the pathway: by sequence model
Member: Glycogen synthase 2, gene glgA2 (Ava_4775), UniProt Q3M3R4, EC 2.4.1.21
  [(1->4)-alpha-D-glucosyl](n) + ADP-alpha-D-glucose = [(1->4)-alpha-D-glucosyl](n+1) + ADP + H(+) [RHEA:18189]
  Function: Synthesizes alpha-1,4-glucan chains using ADP-glucose.
  Evidence for the pathway: by sequence model
Member: 1,4-alpha-glucan branching enzyme GlgB, gene glgB (Ava_4616), UniProt Q3M473, EC 2.4.1.18
  Transfers a segment of a (1->4)-alpha-D-glucan chain to a primary hydroxy group in a similar glucan chain.
  Function: Catalyzes the formation of the alpha-1,6-glucosidic linkages in glycogen by scission of a 1,4-alpha-linked oligosaccharide from growing alpha-1,4-glucan chains and the subsequent attachment of the oligosaccharide to the alpha-1,6 position.
  Evidence for the pathway: by sequence model
Member: Glucose-1-phosphate adenylyltransferase, gene glgC (Ava_2020), UniProt Q3MBJ4, EC 2.7.7.27
  alpha-D-glucose 1-phosphate + ATP + H(+) = ADP-alpha-D-glucose + diphosphate [RHEA:12120]
  Function: Involved in the biosynthesis of ADP-glucose, a building block required for the elongation reactions to produce glycogen. Catalyzes the reaction between ATP and alpha-D-glucose 1-phosphate (G1P) to produce pyrophosphate and ADP-Glc.
  Evidence for the pathway: by sequence model
